4-Methylethcathinone
KEGG compound C22707
Also called: 2-Ethylamino-1-(4-methylphenyl)propan-1-one; 4-MEC

Properties
- Formula: C12H17NO
- Exact mass: 191.1310
- Mol weight: 191.27

Classification
- Narcotics and psychotropics in Japan [br08308.html] > Narcotics by Cabinet Order Article 1 (163 substances)

Cross-references
- CAS: 1225617-18-4
- PubChem: 497620062
